EC 1.3.1.116: 7beta-hydroxy-3-oxochol-24-oyl-CoA 4-desaturase (BRENDA)
Reaction: 7beta-hydroxy-3-oxochol-24-oyl-CoA + NAD+ = 7beta-hydroxy-3-oxochol-4-en-24-oyl-CoA + NADH + H+
Class: Oxidoreductases > Acting on the CH-CH group of donors > With NAD+ or NADP+ as acceptor
Synonyms: 7beta-hydroxy-3-oxo-DELTA4-cholenoic acid oxidoreductase, BaiH
MetaCyc pathways: bile acid 7beta-dehydroxylation

Protein:
- baiH (P32370); [Clostridium] scindens, [Clostridium] scindens JCM 10418, [Clostridium] scindens VPI 12708 [Baron 1995, Kang 2008, Franklund 1993]

Natural substrates and products:
- 7beta-hydroxy-3-oxochol-24-oyl-CoA + NAD+ -> 7beta-hydroxy-3-oxochol-4-en-24-oyl-CoA + NADH + H+; [Clostridium] scindens, [Clostridium] scindens JCM 10418, [Clostridium] scindens VPI 12708 [Kang 2008]
- 7beta-hydroxy-3-oxochol-24-oyl-CoA + NAD+ -> 7beta-hydroxy-3-oxochol-4-en-24-oyl-CoA + NADH + H+ (the enzyme participates in the bile acid 7beta-dehydroxylation pathway); [Clostridium] scindens, [Clostridium] scindens JCM 10418, [Clostridium] scindens VPI 12708 [Kang 2008]

Substrates and products:
- the enzyme reduces synthetic quinones, dyes, flavins, and O2 with NADH as the electron donor, but does not reduce disulfide compounds, various unsaturated bile acids, cytochrome c and physiological quinones; [Clostridium] scindens, [Clostridium] scindens JCM 10418, [Clostridium] scindens VPI 12708 [Baron 1995]
- 7beta-hydroxy-3-oxochol-24-oyl-CoA + NAD+ -> 7beta-hydroxy-3-oxochol-4-en-24-oyl-CoA + NADH + H+ (the enzyme catalyses the stereo-specific oxidation of its substrate and has no activity with the 7alpha anomer); [Clostridium] scindens, [Clostridium] scindens JCM 10418, [Clostridium] scindens VPI 12708 [Kang 2008]
- FAD + NADH + H+ -> FADH2 + NAD+; [Clostridium] scindens, [Clostridium] scindens JCM 10418, [Clostridium] scindens VPI 12708 [Franklund 1993]

Cofactors:
- no cofactor: NADP+; [Clostridium] scindens [Kang 2008]
- FAD; [Clostridium] scindens [Franklund 1993]
- FAD (1 mol of FAD per mol of subunit); [Clostridium] scindens [Baron 1995]
- FAD (contains 1 mol of FAD); [Clostridium] scindens [Baron 1995]
- FAD (flavoprotein containing 1 mol of FMN and 1 mol of FAD per subunit); [Clostridium] scindens [Kang 2008]
- FMN (flavoprotein containing 1 mol of FMN and 1 mol of FAD per subunit); [Clostridium] scindens [Kang 2008]
- NAD+; [Clostridium] scindens [Kang 2008]
- NADH; [Clostridium] scindens [Baron 1995, Kang 2008, Franklund 1993]

Metals and ions:
- copper (1 mol of copper per mol of subunit); [Clostridium] scindens [Baron 1995]
- copper (contains 1 mol of copper per subunit); [Clostridium] scindens [Baron 1995]
- Iron (2 mol of iron per mol of subunit); [Clostridium] scindens [Baron 1995]
- Iron (contains up to 2 mol of iron per subunit); [Clostridium] scindens [Baron 1995]

Inhibitors (-):
- iodoacetate and iodoacetamide show no inhibition; [Clostridium] scindens [Baron 1995]
- 1,10-phenanthroline; [Clostridium] scindens [Baron 1995]
- 1,10-phenanthroline (2.0 mM, 42% inhibition); [Clostridium] scindens [Franklund 1993]
- Acriflavine; [Clostridium] scindens [Baron 1995]
- Acriflavine (0.2 mg/ml, 87% inhibition, acriflavine is a mixture of 3,6-diamino-10-methylacridinium chloride and 3,6-diaminoacridine; 0.2 mM, 13% residual activity); [Clostridium] scindens [Franklund 1993]
- Cu2+ (1 mM, 1% residual activity); [Clostridium] scindens [Franklund 1993]
- CuCl2; [Clostridium] scindens [Baron 1995]
- CuCl2 (1.0 mM, 99% inhibition); [Clostridium] scindens [Franklund 1993]
- EDTA; [Clostridium] scindens [Baron 1995]
- EDTA (5.0 mM, 48% inhibition; 5 mM, 52% residual activity); [Clostridium] scindens [Franklund 1993]
- EGTA; [Clostridium] scindens [Baron 1995]
- HgCl2; [Clostridium] scindens [Baron 1995]
- HgCl2 (1 mM, 97% inhibition); [Clostridium] scindens [Franklund 1993]
- iodoacetate (1.0 mM, 9% inhibition); [Clostridium] scindens [Franklund 1993]
- N-bromosuccinimide; [Clostridium] scindens [Baron 1995]
- N-bromosuccinimide (0.2 mM, 8% residual activity; 0.2 mM, 92% inhibition); [Clostridium] scindens [Franklund 1993]
- N-ethylmaleimide; [Clostridium] scindens [Baron 1995]
- N-ethylmaleimide (1.0 mM, 96% inhibition; 1 mM, 4% residual activity); [Clostridium] scindens [Franklund 1993]
- o-phenanthroline (5 mM, 58% residual activity); [Clostridium] scindens [Franklund 1993]
- p-chloromercuriphenyl sulfonate (0.2 mM, 5% residual activity); [Clostridium] scindens [Franklund 1993]
- p-chloromercuriphenyl sulfonic acid (0.2 mM, 95% inhibition); [Clostridium] scindens [Franklund 1993]
- p-chloromercuriphenylsulfonic acid; [Clostridium] scindens [Baron 1995]
- Sodium azide; [Clostridium] scindens [Baron 1995]
- Zn2+ (1 mM, 27% residual activity); [Clostridium] scindens [Franklund 1993]
- ZnCl2; [Clostridium] scindens [Baron 1995]
- ZnCl2 (1.0 mM, 73% inhibition); [Clostridium] scindens [Franklund 1993]

Specific activity:
- 16.4 µmol/min/mg (37°C, pH 6.8); [Clostridium] scindens [Kang 2008]
- 16.4 µmol/min/mg (pH 6.8, 25°C); [Clostridium] scindens [Kang 2008]
- 48.36 µmol/min/mg (pH 6.8, 20°C); [Clostridium] scindens [Franklund 1993]

Function:
- metabolism (the enzyme participates in the bile acid 7beta-dehydroxylation pathway); [Clostridium] scindens [Kang 2008]
- physiological function (enzyme reduces synthetic quinones, dyes, flavins, and O2 with NADH as the electron donor. Addition of purified enzyme to Clostridium scindens cell extracts alters the balance of oxidized and reduced bile acid intermediates produced during cholic acid 7alpha-dehydroxylation); [Clostridium] scindens [Baron 1995]

Expression:
- up-regulated (inducible by cholate); [Clostridium] scindens [Franklund 1993]

Subunits:
- x * 72000, SDS-PAGE; [Clostridium] scindens [Kang 2008]
- homotrimer (3 * 71400, SDS-PAGE); [Clostridium] scindens [Baron 1995]
- homotrimer (3 * 72000, SDS-PAGE); [Clostridium] scindens [Kang 2008, Franklund 1993]
- trimer (3 * 72000, SDS-PAGE); [Clostridium] scindens [Baron 1995]
- trimer (3 * 72000, SDS-PAGE, x * 72006, calculated from sequence); [Clostridium] scindens [Franklund 1993]

Molecular weight:
- 210000 Da (gel filtration); [Clostridium] scindens [Baron 1995, Franklund 1993]
- 210000 Da (non-denaturing PAGE); [Clostridium] scindens [Baron 1995]
- 71400 Da (SDS-PAGE); [Clostridium] scindens [Baron 1995]
- 72000 Da (SDS-PAGE); [Clostridium] scindens [Kang 2008, Franklund 1993]

pH optimum:
- 6.8; [Clostridium] scindens [Baron 1995]
- 6.8 (assay at); [Clostridium] scindens [Kang 2008, Franklund 1993]

Temperature optimum:
- 20 °C (assay at); [Clostridium] scindens [Franklund 1993]
- 25 °C (assay at); [Clostridium] scindens [Kang 2008]
- 40 °C; [Clostridium] scindens [Baron 1995]

pI:
- 6 (isoelectric focusing); [Clostridium] scindens [Baron 1995]

Cloning:
- expression in Escherichia coli; [Clostridium] scindens [Baron 1995, Kang 2008]
- subcloned into an IPTG-inducible expression vector, pBaiH2.2. Escherichia coli DH5a cells transformed with pBaiH2.2 express 10fold higher levels of NADH:FOR upon induction with IPTG than does Eubacterium sp. VPI 12708 cells induced with cholic acid; [Clostridium] scindens [Baron 1995]

Purification:
- recombinant protein; [Clostridium] scindens [Baron 1995]

Names used:
- 7beta-hydroxy-3-oxo-DELTA4-cholenoic acid oxidoreductase; [Clostridium] scindens [Kang 2008]
- BaiH; [Clostridium] scindens [Baron 1995, Kang 2008, Franklund 1993]

References:
[Baron 1995] Baron, S.; Hylemon, P. Expression of the bile acid-inducible NADH flavin oxidoreductase gene of Eubacterium sp. VPI 12708 in Escherichia coli (1995), Biochim. Biophys. Acta, 1249, 145-154 .
[Kang 2008] Kang, D.; Ridlon, J.; Moore II, D.; Barnes, S.; Hylemon, P. Clostridium scindens baiCD and baiH genes encode stereo-specific 7alpha/7beta-hydroxy-3-oxo-DELTA4-cholenoic acid oxidoreductases (2008), Biochim. Biophys. Acta, 1781, 16-25 .
[Franklund 1993] Franklund, C.; Baron, S.; Hylemon, P. Characterization of the baiH gene encoding a bile acid-inducible NADH flavin oxidoreductase from Eubacterium sp. strain VPI 12708 (1993), J. Bacteriol., 175, 3002-3012 .